MNXR196053: reaction in the MetaNetX namespace

Reaction: Peonidin-3-(p-coumaroyl)-rutinoside-5-glucoside (MNXM12605) = Cyanidin-3-(p-coumaroyl)-rutinoside-5-glucoside (MNXM1369698)
Not balanced or not checked.
Compounds:
- Peonidin-3-(p-coumaroyl)-rutinoside-5-glucoside (MNXM12605; chebi:80429), C43H49O22, charge 1, SMILES COC1=C(O)C=CC(C2=[O+]C3=CC(O)=CC(O[C@@H]4O[C@H](CO)[C@@H](O)[C@H](O)[C@H]4O)=C3C=C2O[C@@H]2O[C@H](CO[C@@H]3O[C@@H](C)[C@H](OC(=O)/C=C/C4=CC=C(O)C=C4)[C@@H](O)[C@H]3O)[C@@H](O)[C@H](O)[C@H]2O)=C1
- Cyanidin-3-(p-coumaroyl)-rutinoside-5-glucoside (MNXM1369698; chebi:80428), C42H47O22, charge 1, SMILES C[C@@H]1O[C@@H](OC[C@H]2O[C@@H](OC3=CC4=C(O[C@@H]5O[C@H](CO)[C@@H](O)[C@H](O)[C@H]5O)C=C(O)C=C4[O+]=C3C3=CC(O)=C(O)C=C3)[C@H](O)[C@@H](O)[C@@H]2O)[C@H](O)[C@H](O)[C@H]1OC(=O)/C=C/C1=CC=C(O)C=C1
EC numbers: 2.1.1.-

The same reaction in each source database:
- KEGG R07901: Cyanidin-3-(p-coumaroyl)-rutinoside-5-glucoside <=> Peonidin-3-(p-coumaroyl)-rutinoside-5-glucoside
